Curated chemical-gene interactions, Comparative Toxicogenomics Database
Organism: Rodentia

Interactions in context:
- the compound binds to and results in increased activity of NR1I2 protein (PMID 16054614)
- the compound binds to and results in increased activity of NR1I3 protein (PMID 16054614)

Compound: Dibutyl Phthalate (MeSH D003993)
